Tumour Cell Invasion and Migration (SBML model, repository sybila/biodivine-boolean-models)

Publication: PMID 26528548

Understanding the etiology of metastasis is very important in clinical perspective, since it is estimated that metastasis accounts for 90% of cancer patient mortality. Metastasis results from a sequence of multiple steps including invasion and migration. The early stages of metastasis are tightly controlled in normal cells and can be drastically affected by malignant mutations; therefore, they might constitute the principal determinants of the overall metastatic rate even if the later stages take long to occur. To elucidate the role of individual mutations or their combinations affecting the metastatic development, a logical model has been constructed that recapitulates published experimental results of known gene perturbations on local invasion and migration processes, and predict the effect of not yet experimentally assessed mutations. The model has been validated using experimental data on transcriptome dynamics following TGF-β-dependent induction of Epithelial to Mesenchymal Transition in lung cancer cell lines. A method to associate gene expression profiles with different stable state solutions of the logical model has been developed for that purpose. In addition, we have systematically predicted alleviating (masking) and synergistic pairwise genetic interactions between the genes composing the model with respect to the probability of acquiring the metastatic phenotype. We focused on several unexpected synergistic genetic interactions leading to theoretically very high metastasis probability. Among them, the synergistic combination of Notch overexpression and p53 deletion shows one of the strongest effects, which is in agreement with a recent published experiment in a mouse model of gut cancer. The mathematical model can recapitulate experimental mutations in both cell line and mouse models. Furthermore, the model predicts new gene perturbations that affect the early steps of metastasis underlying potential intervention points for innovative therapeutic strategies in oncology.

Compartments: extracellular; cytosol

Species
- DNAdamage [extracellular]: symbol S_22; fixed. DNA damage
- ECM [extracellular]: symbol S_24; fixed. Extracellular Matrix
- ERK [cytosol]: symbol S_1; initial 0; levels 0-1
- VIM [cytosol]: symbol S_2; initial 0; levels 0-1. Name: Vimentin Gene Name: VIM UNIPROT ID: P08670 Gene ID: 7431
- SMAD [cytosol]: symbol S_3; initial 0; levels 0-1. Name: Mothers against decapentaplegic homolog 3 Gene Name: SMAD3 UNIPROT ID: P84022 Gene ID: 4088
- p21 [cytosol]: symbol S_4; initial 0; levels 0-1. Name: Cyclin-dependent kinase inhibitor 1 Gene Name: CDKN1A UNIPROT ID: P38936 Gene ID: 1026
- ZEB1 [cytosol]: symbol S_5; initial 0; levels 0-1. Name: Zinc finger E-box-binding homeobox 1 Gene Name: ZEB1 UNIPROT ID: P37275 Gene ID: 6935
- AKT1 [cytosol]: symbol S_6; initial 0; levels 0-1. Name: RAC-alpha serine/threonine-protein kinase Gene Name: AKT1 UNIPROT ID: P31749 Gene ID: 207
- EMT [cytosol]: symbol S_7; initial 0; levels 0-1. Epithelial to Mesenchymal Transition Morphological change epithelial cells undergo in order to gain motility.
- AKT2 [cytosol]: symbol S_8; initial 0; levels 0-1. Name: RAC-beta serine/threonine-protein kinase Gene Name: AKT2 UNIPROT ID: P31751 Gene ID: 208
- Metastasis [cytosol]: symbol S_9; initial 0; levels 0-1. Metastasis is the final stage of cancer development whereby secondary tumors in distant organs have formed.
- CTNNB1 [cytosol]: symbol S_10; initial 0; levels 0-1. Name: Catenin beta-1 Gene Name: CTNNB1 UNIPROT ID: P35222 Gene ID: 1499
- CDH1 [cytosol]: symbol S_11; initial 0; levels 0-1. Name: Cadherin-1 Gene Name: CDH1 UNIPROT ID: P12830 Gene ID: 999
- SNAI1 [cytosol]: symbol S_12; initial 0; levels 0-1. Name: Zinc finger protein SNAI1 Gene Name: SNAI1 UNIPROT ID: O95863 Gene ID: 6615
- p73 [cytosol]: symbol S_13; initial 0; levels 0-1. Name: Tumor protein p73 Gene Name: TP73 UNIPROT ID: O15350 Gene ID: 7161
- CDH2 [cytosol]: symbol S_14; initial 0; levels 0-1. Name: Cadherin-2 Gene Name: CDH2 UNIPROT ID: P19022 Gene ID: 1000
- ZEB2 [cytosol]: symbol S_15; initial 0; levels 0-1. Name: Zinc finger E-box-binding homeobox 2 Gene Name: ZEB2 UNIPROT ID: O60315 Gene ID: 9839
- GF [cytosol]: symbol S_16; initial 0; levels 0-1. Growth Factors
- SNAI2 [cytosol]: symbol S_17; initial 0; levels 0-1. Name: Zinc finger protein SNAI2 Gene Name: SNAI2 UNIPROT ID: O43623 Gene ID: 6591
- TWIST1 [cytosol]: symbol S_18; initial 0; levels 0-1. Name: Twist-related protein 1 Gene Name: TWIST1 UNIPROT ID: Q15672 Gene ID: 7291
- Migration [cytosol]: symbol S_19; initial 0; levels 0-1. Migration is a stage of cancer development whereby motile cancer cells spread to other parts of the body.
- miR34 [cytosol]: symbol S_20; initial 0; levels 0-1. microRNA 34
- CellCycleArrest [cytosol]: symbol S_21; initial 0; levels 0-1. This node represents when a cell has stopped progressing through the cell cycle.
- DKK1 [cytosol]: symbol S_23; initial 0; levels 0-1. Name: Dickkopf-related protein 1 Gene Name: DKK1 UNIPROT ID: O94907 Gene ID: 22943
- p63 [cytosol]: symbol S_25; initial 0; levels 0-1. Name: Tumor protein 63 Gene Name: TP63 UNIPROT ID: Q9H3D4 Gene ID: 8626
- miR200 [cytosol]: symbol S_26; initial 0; levels 0-1. microRNA 200
- p53 [cytosol]: symbol S_27; initial 0; levels 0-1. Name: Cellular tumor antigen p53 Gene Name: TP53 UNIPROT ID: P04637 Gene ID: 7157
- NICD [cytosol]: symbol S_28; initial 0; levels 0-1. Intracellular domain of the Notch receptor Name: Neurogenic locus notch homolog protein 1 Gene: NOTCH1 UniProtKB: P46531
- TGFbeta [cytosol]: symbol S_29; initial 0; levels 0-1. Name: Transforming growth factor beta-1 Gene Name: TGFB1 UNIPROT ID: P01137 Gene ID: 7040
- Apoptosis [cytosol]: symbol S_30; initial 0; levels 0-1. Programmed cell death
- Invasion [cytosol]: symbol S_31; initial 0; levels 0-1. Invasion is a stage of cancer development whereby motile cancer cells pass through the basement membrane and extracellular matrix.
- miR203 [cytosol]: symbol S_32; initial 0; levels 0-1. microRNA 203

Logical rules
- ERK [cytosol]: level 1 if S_14 = 1 and not (S_6 = 1) or S_28 = 1 and not (S_6 = 1) or S_3 = 1 and not (S_6 = 1) or S_16 = 1 and not (S_6 = 1); otherwise 0
   inputs: NICD [cytosol] (activates), SMAD [cytosol] (activates), GF [cytosol] (activates), AKT1 [cytosol] (inhibits), CDH2 [cytosol] (activates)
   SMAD, CDH2, GF, and NICD are all positive regulators of ERK. AKT1 inhibits ERK and expresses dominance over SMAD, CDH2, GF, and NICD.
- VIM [cytosol]: level 1 if S_15 = 1 or S_10 = 1; otherwise 0
   inputs: CTNNB1 [cytosol] (activates), ZEB2 [cytosol] (activates)
   VIM is upregulated by both CTNNB1 and ZEB2.
- SMAD [cytosol]: level 1 if S_29 = 1 and not (S_26 = 1 or S_32 = 1); otherwise 0
   inputs: miR200 [cytosol] (inhibits), TGFbeta [cytosol] (activates), miR203 [cytosol] (inhibits)
   SMAD is activated by TGFbeta. SMAD is also inhibited by miR200 and miR203, which are dominant to TGFbeta.
- p21 [cytosol]: level 1 if S_3 = 1 and S_28 = 1 and not (S_1 = 1 or S_6 = 1) or S_8 = 1 and not (S_1 = 1 or S_6 = 1) or S_25 = 1 and not (S_1 = 1 or S_6 = 1) or S_13 = 1 and not (S_1 = 1 or S_6 = 1) or S_27 = 1 and not (S_1 = 1 or S_6 = 1); otherwise 0
   inputs: ERK [cytosol] (inhibits), NICD [cytosol] (activates), SMAD [cytosol] (activates), AKT2 [cytosol] (activates), AKT1 [cytosol] (inhibits), p63 [cytosol] (activates), p53 [cytosol] (activates), p73 [cytosol] (activates)
   AKT2, p73, p63, and p53 all upregulate p21. SMAD also activates p21 in the presence of NICD. ERK and AKT1 are negative regulators of p21 which express dominance over SMAD, AKT2, p53, p63, and p73.
- ZEB1 [cytosol]: level 1 if S_10 = 1 and not (S_26 = 1) or S_17 = 1 and not (S_26 = 1) or S_28 = 1 and not (S_26 = 1) or S_18 = 1 and S_12 = 1 and not (S_26 = 1); otherwise 0
   inputs: miR200 [cytosol] (inhibits), CTNNB1 [cytosol] (activates), SNAI1 [cytosol] (activates), NICD [cytosol] (activates), SNAI2 [cytosol] (activates), TWIST1 [cytosol] (activates)
   SNAI2, NICD, and CTNNB1 upregulate ZEB1. TWIST1 also activates ZEB1, but only in the presence of SNAI1. miR200 is a negative regulator of ZEB1 which expresses dominance over CTNNB1, NICD, SNAI2, and TWIST1.
- AKT1 [cytosol]: level 1 if S_10 = 1 and (S_16 = 1 or S_28 = 1 or S_29 = 1 or S_14 = 1) and not (S_11 = 1 or S_27 = 1 or S_20 = 1); otherwise 0
   inputs: CTNNB1 [cytosol] (activates), TGFbeta [cytosol] (activates), NICD [cytosol] (activates), GF [cytosol] (activates), miR34 [cytosol] (inhibits), CDH2 [cytosol] (activates), CDH1 [cytosol] (inhibits), p53 [cytosol] (inhibits)
   CTNNB1 activates AKT1 in the presence of either CDH2, GF, TGFbeta, or NICD. CDH1, p53, and miR34 are all negative regulators of AKT1 which express dominance over CTNNB1.
- EMT [cytosol]: level 1 if S_14 = 1 and not (S_11 = 1); otherwise 0
   inputs: CDH2 [cytosol] (activates), CDH1 [cytosol] (inhibits)
   EMT is activated by CDH2 and inhibited by CDH1, which expresses dominance over CDH2.
- AKT2 [cytosol]: level 1 if S_18 = 1 and (S_29 = 1 or S_16 = 1 or S_14 = 1) and not (S_32 = 1) and not (S_20 = 1) and not (S_27 = 1); otherwise 0
   inputs: TGFbeta [cytosol] (activates), miR203 [cytosol] (inhibits), GF [cytosol] (activates), miR34 [cytosol] (inhibits), CDH2 [cytosol] (activates), TWIST1 [cytosol] (activates), p53 [cytosol] (inhibits)
   When miR203, miR34, and p53 are all inactive, TWIST1 activates AKT2 in conjunction with either CDH2, GF, or TGFbeta.
- Metastasis [cytosol]: level 1 if S_19 = 1; otherwise 0
   inputs: Migration [cytosol] (activates)
   Migration is a positive regulator of Metastasis.
- CTNNB1 [cytosol]: level 1 if not (S_25 = 1 or S_6 = 1 or S_11 = 1 or S_23 = 1 or S_27 = 1 or S_26 = 1 or S_14 = 1 or S_20 = 1); otherwise 0
   inputs: miR200 [cytosol] (inhibits), DKK1 [cytosol] (inhibits), miR34 [cytosol] (inhibits), AKT1 [cytosol] (inhibits), CDH2 [cytosol] (inhibits), p63 [cytosol] (inhibits), CDH1 [cytosol] (inhibits), p53 [cytosol] (inhibits)
   DKK1, p53, AKT1, miR34, miR200, CDH1, CDH2 and p63 are all negative regulators of CTNNB1.
- CDH1 [cytosol]: level 1 if not (S_18 = 1 or S_17 = 1 or S_15 = 1 or S_5 = 1 or S_8 = 1 or S_12 = 1); otherwise 0
   inputs: ZEB1 [cytosol] (inhibits), SNAI1 [cytosol] (inhibits), AKT2 [cytosol] (inhibits), SNAI2 [cytosol] (inhibits), TWIST1 [cytosol] (inhibits), ZEB2 [cytosol] (inhibits)
   AKT2, SNAI1, ZEB1, ZEB2, SNAI2, and TWIST1 all inhibit CDH1.
- SNAI1 [cytosol]: level 1 if S_18 = 1 and not (S_27 = 1 or S_32 = 1 or S_10 = 1 or S_20 = 1) or S_28 = 1 and not (S_27 = 1 or S_32 = 1 or S_10 = 1 or S_20 = 1); otherwise 0
   inputs: CTNNB1 [cytosol] (inhibits), miR203 [cytosol] (inhibits), NICD [cytosol] (activates), miR34 [cytosol] (inhibits), TWIST1 [cytosol] (activates), p53 [cytosol] (inhibits)
   TWIST1 and NICD activate SNAI1. CTNNB1, p53, miR203, and miR34 are negative regulators of SNAI1 which hold dominance over NICD and TWIST1.
- p73 [cytosol]: level 1 if S_22 = 1 and not (S_6 = 1 or S_27 = 1 or S_8 = 1 or S_5 = 1); otherwise 0
   inputs: ZEB1 [cytosol] (inhibits), AKT2 [cytosol] (inhibits), DNAdamage [extracellular] (activates), AKT1 [cytosol] (inhibits), p53 [cytosol] (inhibits)
   DNAdamage upregulates p73. AKT1, AKT2, p53, and ZEB1 are all inhibitors of p73 which express dominance over DNAdamage.
- CDH2 [cytosol]: level 1 if S_18 = 1; otherwise 0
   inputs: TWIST1 [cytosol] (activates)
   TWIST1 is a positive regulator of CDH2.
- ZEB2 [cytosol]: level 1 if S_28 = 1 and not (S_32 = 1 or S_26 = 1) or S_12 = 1 and not (S_32 = 1 or S_26 = 1) or S_17 = 1 and S_18 = 1 and not (S_32 = 1 or S_26 = 1); otherwise 0
   inputs: miR200 [cytosol] (inhibits), miR203 [cytosol] (inhibits), SNAI1 [cytosol] (activates), NICD [cytosol] (activates), SNAI2 [cytosol] (activates), TWIST1 [cytosol] (activates)
   SNAI2 activates ZEB2 in conjunction with TWIST1. SNAI1 and NICD also upregulate ZEB2. miR200 and miR203 are inhibitors of ZEB2 which express dominance over SNAI1, SNAI2, and NICD.
- GF [cytosol]: level 1 if S_16 = 1 and not (S_11 = 1) or S_14 = 1 and not (S_11 = 1); otherwise 0
   inputs: GF [cytosol] (activates), CDH2 [cytosol] (activates), CDH1 [cytosol] (inhibits)
   GF and CDH2 activate GF. CDH1 is a negative regulator of GF which expresses dominance over both GF and CDH2.
- SNAI2 [cytosol]: level 1 if S_10 = 1 and not (S_32 = 1 or S_27 = 1 or S_26 = 1) or S_28 = 1 and not (S_32 = 1 or S_27 = 1 or S_26 = 1) or S_18 = 1 and not (S_32 = 1 or S_27 = 1 or S_26 = 1); otherwise 0
   inputs: CTNNB1 [cytosol] (activates), miR200 [cytosol] (inhibits), miR203 [cytosol] (inhibits), NICD [cytosol] (activates), TWIST1 [cytosol] (activates), p53 [cytosol] (inhibits)
   CTNNB1, NICD, and TWIST1 activate SNAI2. p53, miR203, and miR200 are inhibitors of SNAI2 which express dominance over TWIST1, NICD, and CTNNB1.
- TWIST1 [cytosol]: level 1 if S_10 = 1 or S_12 = 1 or S_28 = 1; otherwise 0
   inputs: CTNNB1 [cytosol] (activates), SNAI1 [cytosol] (activates), NICD [cytosol] (activates)
   SNAI1, NICD, and CTNNB1 all activate TWIST1.
- Migration [cytosol]: level 1 if S_2 = 1 and S_1 = 1 and S_8 = 1 and S_7 = 1 and S_31 = 1 and not (S_6 = 1 or S_25 = 1 or S_26 = 1); otherwise 0
   inputs: miR200 [cytosol] (inhibits), ERK [cytosol] (activates), AKT2 [cytosol] (activates), VIM [cytosol] (activates), AKT1 [cytosol] (inhibits), EMT [cytosol] (activates), Invasion [cytosol] (activates), p63 [cytosol] (inhibits)
   VIM activates Migration in conjunction with Invasion, EMT, ERK, and AKT2. AKT1, miR200, and p63 are all negative regulators of Migration which express dominance over VIM.
- miR34 [cytosol]: level 1 if S_8 = 1 and not (S_12 = 1) and not (S_5 = 1) and not (S_15 = 1) and (S_27 = 1 or S_13 = 1) and not (S_6 = 1 or S_25 = 1); otherwise 0
   inputs: SNAI1 [cytosol] (inhibits), ZEB1 [cytosol] (inhibits), AKT2 [cytosol] (activates), AKT1 [cytosol] (inhibits), p63 [cytosol] (inhibits), p53 [cytosol] (activates), ZEB2 [cytosol] (inhibits), p73 [cytosol] (activates)
   When SNAI1, ZEB1, and ZEB2 are inactive, AKT2 activates miR34 in the presence of either p53 or p73. AKT1 and p63 are both inhibitors of miR34 that express dominance over AKT2.
- CellCycleArrest [cytosol]: level 1 if S_20 = 1 and not (S_6 = 1) or S_32 = 1 and not (S_6 = 1) or S_4 = 1 and not (S_6 = 1) or S_26 = 1 and not (S_6 = 1) or S_15 = 1 and not (S_6 = 1); otherwise 0
   inputs: miR200 [cytosol] (activates), miR203 [cytosol] (activates), miR34 [cytosol] (activates), p21 [cytosol] (activates), AKT1 [cytosol] (inhibits), ZEB2 [cytosol] (activates)
   ZEB2, p21, miR34, miR200, and miR203 all activate CellCycleArrest. AKT1 is an inhibitor of CellCycleArrest that is dominant over ZEB2, p21, miR34, miR200, and miR203.
- DKK1 [cytosol]: level 1 if S_28 = 1 or S_10 = 1; otherwise 0
   inputs: CTNNB1 [cytosol] (activates), NICD [cytosol] (activates)
   DKK1 is activated by CTNNB1 and NICD.
- p63 [cytosol]: level 1 if S_22 = 1 and not (S_28 = 1 or S_27 = 1 or S_6 = 1 or S_8 = 1 or S_32 = 1); otherwise 0
   inputs: miR203 [cytosol] (inhibits), NICD [cytosol] (inhibits), AKT2 [cytosol] (inhibits), DNAdamage [extracellular] (activates), AKT1 [cytosol] (inhibits), p53 [cytosol] (inhibits)
   p63 is activated by DNAdamage. AKT1, AKT2, miR203, NICD, and p53 are all inhibitors of p63 which express dominance over DNAdamage.
- miR200 [cytosol]: level 1 if S_27 = 1 and not (S_5 = 1 or S_12 = 1 or S_17 = 1 or S_8 = 1 or S_15 = 1) or S_13 = 1 and not (S_5 = 1 or S_12 = 1 or S_17 = 1 or S_8 = 1 or S_15 = 1) or S_25 = 1 and not (S_5 = 1 or S_12 = 1 or S_17 = 1 or S_8 = 1 or S_15 = 1); otherwise 0
   inputs: ZEB1 [cytosol] (inhibits), SNAI1 [cytosol] (inhibits), AKT2 [cytosol] (inhibits), SNAI2 [cytosol] (inhibits), p63 [cytosol] (activates), p53 [cytosol] (activates), ZEB2 [cytosol] (inhibits), p73 [cytosol] (activates)
   p53, p63, and p73 all upregulate miR200. AKT2, SNAI1, SNAI2, ZEB1, and ZEB2 all inhibit miR200 and express dominance over p53, p63, and p73.
- p53 [cytosol]: level 1 if S_22 = 1 and not (S_17 = 1 or S_6 = 1 or S_8 = 1 or S_13 = 1) or S_10 = 1 and not (S_17 = 1 or S_6 = 1 or S_8 = 1 or S_13 = 1) or S_20 = 1 and not (S_17 = 1 or S_6 = 1 or S_8 = 1 or S_13 = 1) or S_28 = 1 and not (S_17 = 1 or S_6 = 1 or S_8 = 1 or S_13 = 1); otherwise 0
   inputs: CTNNB1 [cytosol] (activates), NICD [cytosol] (activates), AKT2 [cytosol] (inhibits), miR34 [cytosol] (activates), AKT1 [cytosol] (inhibits), DNAdamage [extracellular] (activates), SNAI2 [cytosol] (inhibits), p73 [cytosol] (inhibits)
   CTNNB1, DNAdamage, miR34, and NICD all activate p53. SNAI2, p73, AKT1, and AKT2 are all negative regulators of p53 which express dominance over CTNNB1, DNAdamage, miR34, and NICD.
- NICD [cytosol]: level 1 if S_24 = 1 and not (S_27 = 1 or S_26 = 1 or S_25 = 1 or S_20 = 1 or S_13 = 1); otherwise 0
   inputs: miR200 [cytosol] (inhibits), miR34 [cytosol] (inhibits), p63 [cytosol] (inhibits), p53 [cytosol] (inhibits), p73 [cytosol] (inhibits), ECM [extracellular] (activates)
   ECM activates NICD. miR34, miR200, p53, p63, and p73 all express dominance over ECM and inhibit NICD.
- TGFbeta [cytosol]: level 1 if S_28 = 1 and not (S_10 = 1) or S_24 = 1 and not (S_10 = 1); otherwise 0
   inputs: CTNNB1 [cytosol] (inhibits), NICD [cytosol] (activates), ECM [extracellular] (activates)
   ECM and NICD are positive regulators of TGFbeta. CTNNB1 downregulates TGFbeta and is dominant to ECM and NICD.
- Apoptosis [cytosol]: level 1 if S_20 = 1 and not (S_15 = 1 or S_1 = 1 or S_6 = 1) or S_25 = 1 and not (S_15 = 1 or S_1 = 1 or S_6 = 1) or S_27 = 1 and not (S_15 = 1 or S_1 = 1 or S_6 = 1) or S_13 = 1 and not (S_15 = 1 or S_1 = 1 or S_6 = 1) or S_26 = 1 and not (S_15 = 1 or S_1 = 1 or S_6 = 1); otherwise 0
   inputs: miR200 [cytosol] (activates), ERK [cytosol] (inhibits), miR34 [cytosol] (activates), AKT1 [cytosol] (inhibits), p63 [cytosol] (activates), p53 [cytosol] (activates), ZEB2 [cytosol] (inhibits), p73 [cytosol] (activates)
   p53, p63, p73, miR200, and miR34 are all activators of Apoptosis. ERK, AKT1, and ZEB2 are inhibitors of Apoptosis which express dominance over p53, p63, p73, miR200, and miR34.
- Invasion [cytosol]: level 1 if S_10 = 1 or S_3 = 1 and S_14 = 1; otherwise 0
   inputs: CTNNB1 [cytosol] (activates), SMAD [cytosol] (activates), CDH2 [cytosol] (activates)
   Invasion is actived by both CTNNB1 and SMAD in the presence of CDH2.
- miR203 [cytosol]: level 1 if S_27 = 1 and not (S_15 = 1 or S_12 = 1 or S_5 = 1); otherwise 0
   inputs: SNAI1 [cytosol] (inhibits), ZEB1 [cytosol] (inhibits), p53 [cytosol] (activates), ZEB2 [cytosol] (inhibits)
   miR203 is activated by p53. SNAI1, ZEB1, and ZEB2 all inhibit miR203 and express dominance over p53.